Organism: Homo sapiens
Source: miRTarBase
Content: experimentally tested microRNA to target interactions; genes are those of the organism named

Repressed targets with strong evidence (52):
- USP4 (ubiquitin specific peptidase 4): Immunohistochemistry, Luciferase reporter assay, qRT-PCR, Western blot (site UUUCCCUCGCUAUGUGCACUGA); PMID 24798342
- IRS1 (insulin receptor substrate 1): Luciferase reporter assay, Western blot (site gcgaaaaaaaaaaaugcacug, gcgaaaaaaaaaaauggugug); PMID 22935141
- STAT3 (signal transducer and activator of transcription 3): Luciferase reporter assay, qRT-PCR, Western blot; PMID 28280370
- INO80 (INO80 complex ATPase subunit): Luciferase reporter assay, Western blot; PMID 27764804
- TGFB2 (transforming growth factor beta 2): Flow, Immunofluorescence, Luciferase reporter assay, qRT-PCR, Western blot; PMID 26983401
- UBAP2 (ubiquitin associated protein 2): Luciferase reporter assay, Western blotting, qRT-PCR; PMID 32425115
- IL15 (interleukin 15): Luciferase reporter assay, qRT-PCR; PMID 33066457
- DNMT3B (DNA methyltransferase 3 beta): GFP reporter assay, Western blot, qRT-PCR (site UGGCAAAGAAGAUGUUUUGUGGUGCACUGAG, UAUCAGUCUUACUGCACUGUGUG); PMID 18367714
- QKI (QKI, KH domain containing RNA binding): Luciferase reporter assay; PMID 25971746
- CCKBR (cholecystokinin B receptor): Luciferase reporter assay, Microarray; Luciferase reporter assay, qRT-PCR, Western blot; qRT-PCR, Western blot; Luciferase reporter assay, qRT-PCR, Western blot (site GCAGGGCAAAUGACAUGCACUGA, ACACAUAGAUUAAUGGCACUGAU); PMID 21168126, 23975374, 20422307, 27518872
- TGIF2 (TGFB induced factor homeobox 2): Luciferase reporter assay, Western blot (site uuucccUCcccacagUGCACUGa, uuucccTCcccacagAATCGGGG); Luciferase reporter assay, Western blot, Other; PMID 18768788, 20952505
- CDKN1B (cyclin dependent kinase inhibitor 1B): In situ hybridization, Luciferase reporter assay, Northern blot, Western blot (site 5'GGACAUCCUGUAUAAGCACUGA3'); Luciferase reporter assay, Western blot (site GGACAUCCUGUAUAAGCACUGAA, GGACAUCGACAUUAACGUGACAA); PMID 21552422, 27842905
- VAV2 (vav guanine nucleotide exchange factor 2): Luciferase reporter assay, Microarray, qRT-PCR (site 5'TGGTTTTTGCACTGC3'); PMID 21703006
- MAFB (MAF bZIP transcription factor B): Luciferase reporter assay (site AAAAGGAUUUAAGUUGCACUGA, AAAAGGAUUUAAGUUCCUCUCA); PMID 23225151
- MAP3K9 (mitogen-activated protein kinase kinase kinase 9): Luciferase reporter assay, qRT-PCR, Western blot (site CUCCUGUUUGUUGAGUGCACUGA); PMID 26253263
- ITGA9 (integrin subunit alpha 9): Luciferase reporter assay, Western blotting, Immunohistochemistry (IHC), qRT-PCR; PMID 31489579
- DNMT1 (DNA methyltransferase 1): Luciferase reporter assay (site AGGAAUCCCCAACAUGCACUGA, aggaatccccaacTAAATctga); qRT-PCR, Luciferase reporter assay, Western blot (site CAGGAAUCCCCAACAUGACACUGA, TGTAAGGACATGAGTGCATTGG); Flow, qRT-PCR, Western blot (site CAGGAAUCCCCAACAUGCACUGA); qRT-PCR, Western blot; Luciferase reporter assay; Luciferase reporter assay (site GAAUCCCCAACAUGCACUGA); Luciferase reporter assay, qRT-PCR, Western blot (site gaauccccaacaugcacuga, gaauccccaacaugcccuga); Luciferase reporter assay, qRT-PCR, Western blot, Flow, Other, microarray; Luciferase reporter assay, qRT-PCR (site aggaatccccaaCATGCACTGa); Luciferase reporter assay, Western blotting, qRT-PCR (site aggaauccccaacaUGCACUGa); PMID 20146264, 20483747, 22167392, 24515776, 24714841, 26872375, 27859417, 31564251, 31615086, 36959680, 35836014
- WNT1 (Wnt family member 1): Immunohistochemistry, In situ hybridization, Luciferase reporter assay, qRT-PCR, Western blot (site UGCACUG, GUACAGC); Immunohistochemistry, In situ hybridization, Luciferase reporter assay, qRT-PCR, Western blot (site CGGGAGACCCCUUGUUGCACUGC, AGUGUGUAAAUAAUUUGCACUGA); PMID 28199399, 26707142
- NR1I2 (nuclear receptor subfamily 1 group I member 2): Luciferase reporter assay, qRT-PCR (site GCCACAGACUCUUACGUGGAGAGUGCACUGACCU); PMID 18268015
- BCL2L11 (BCL2 like 11): Immunoblot, Luciferase reporter assay, qRT-PCR (site CCCAUGGUCACAGGAUGCACUGU, ACCCACUUAUAAAUAGCACUGAU); PMID 24425048
- ROCK1 (Rho associated coiled-coil containing protein kinase 1): Immunohistochemistry, Luciferase reporter assay, qRT-PCR, Western blot (site 5'CAUAUAAGAAAUGUAUGCACUGU3'); Luciferase reporter assay; Luciferase reporter assay, Western blotting, qRT-PCR (site CATATAAGAAATGTATGCACTGT); PMID 21994419, 23670799, 35127282
- MMP7 (matrix metallopeptidase 7): In situ hybridization, Microarray, qRT-PCR, Western blot, Luciferase reporter assay (site GAUAAGCACUGUUCCU, GAUAACGUGGCUUCCU); PMID 24283384
- TMED7 (transmembrane p24 trafficking protein 7): Luciferase reporter assay (site GGACAAUCCUGUAUAAGCACUGA); PMID 21552422
- RPS6KA5 (ribosomal protein S6 kinase A5): qRT-PCR, Luciferase reporter assay, Western blot, Reporter assay (site GUAUGUUUUUAAUUUUGCACUGC, AACUAUUUUAUAAAGUGCACUGU); PMID 20406806
- MAP3K4 (mitogen-activated protein kinase kinase kinase 4): Luciferase reporter assay, qRT-PCR, Western blot (site CUCCUGUUUGUUGAGUGCACUGA); PMID 26253263
- ERRFI1 (ERBB receptor feedback inhibitor 1): Immunoblot, Luciferase reporter assay, qRT-PCR (site CAUGCUUAAGAAAAAUGCACUGAUU, CAUGCUUAAGAAAAAUCGGGCCGUU); PMID 24425048
- S1PR1 (sphingosine-1-phosphate receptor 1): Immunohistochemistry, Luciferase reporter assay, qRT-PCR, Western blot (site GC--UUUGA-UUUUGCACUGAGC); qRT-PCR, Luciferase reporter assay, Western blot (site UUUUGCACUGA); Luciferase reporter assay, qRT-PCR, Western blot (site AUUUUGCACUGA, AUUUUGCCACGA); PMID 24798342, 25574238, 26004261
- CNTN4 (contactin 4): Luciferase reporter assay, qRT-PCR (site TCTGCAATGCACTGAAGACA); PMID 36544657
- ALCAM (activated leukocyte cell adhesion molecule): Luciferase reporter assay, qRT-PCR, Western blot; PMID 28063929
- RUNX3 (RUNX family transcription factor 3): qRT-PCR, Western blot; PMID 23549984
- ACVR1 (activin A receptor type 1): Luciferase reporter assay (site UUUGCAUUCCUUACUUGCACUGU); Luciferase reporter assay, qRT-PCR (site UGCACUG); PMID 22408438, 25271001
- WNT10B (Wnt family member 10B): Luciferase reporter assay, Microarray, qRT-PCR, Western blot; PMID 22890324
- IKBKB (inhibitor of nuclear factor kappa B kinase subunit beta): Luciferase reporter assay, Microarray, Next Generation Sequencing (NGS), qRT-PCR, Western blot; PMID 25630970
- MET (MET proto-oncogene, receptor tyrosine kinase): Immunoblot, Immunofluorescence, Immunohistochemistry, Luciferase reporter assay, qRT-PCR, Western blot (site AGGCCACAAAAACACUGCACUGU, AGGCCACAAAAACACACGUGACU); PMID 24013226
- SOS2 (SOS Ras/Rho guanine nucleotide exchange factor 2): HITS-CLIP, luciferasereporterassay, westernblotting, qrt-pcr; PMID 32667746
- NRP1 (neuropilin 1): Immunohistochemistry, Luciferase reporter assay, qRT-PCR, Western blot; PMID 26097868
- HLA-G (major histocompatibility complex, class I, G): Luciferase reporter assay; PMID 17847008
- BCL2 (BCL2 apoptosis regulator): Luciferase reporter assay (site GCTCCGTTTGGCAGTGCAATGG, GCTCCTCCAGACCCCTGGACTT); PMID 21455217
- KLF6 (KLF transcription factor 6): Luciferase reporter assay, Western blotting, qRT-PCR, Immunohistochemistry (IHC), RNA-seq, Immunofluorescence, Flow cytometry (site UGGCCGUGAGCAUGCGCACUGA); PMID 35858897
- CDC25B (cell division cycle 25B): Reporter assay;Western blot;Other; PMID 21709669
- WNT10A (Wnt family member 10A): Luciferase reporter assay, qRT-PCR (site ACCTCACTTTGTGTCTTGTTAATT); PMID 35958896
- HOXC8 (homeobox C8): Sequencing, luciferasereporterassay, westernblotting, qrt-pcr; PMID 32772270
- PBXIP1 (PBX homeobox interacting protein 1): Luciferase reporter assay (site caccagcccugcacugaugucacuu, caccagcccguacagucugucacuu); PMID 23321675
- ITGA5 (integrin subunit alpha 5): Luciferase reporter assay, Microarray, qRT-PCR (site 5'CCCCCCATGCACTGT3'); PMID 21703006
- FOXK2 (forkhead box K2): Luciferase reporter assay, Western blotting, qRT-PCR; PMID 32425115
- PDIA3 (protein disulfide isomerase family A member 3): Luciferase reporter assay, qRT-PCR, Western blot (site AAACUGUUUCUUAGCUGACACAU, AAACUGUUUCUUAGCUGCACUGU); PMID 26004124
- SMAD2 (SMAD family member 2): Luciferase reporter assay, qRT-PCR, Western blot (site UGGCUGCAUCCUUGGUGCACUGU); Flow, Immunofluorescence, Luciferase reporter assay, qRT-PCR, Western blot (site GGCUGCAUCCUUGGUGCACUGAA); Luciferase reporter assay, qRT-PCR, Western blot (site ggcugcauccuuggugcacugu, ggcugcauccuugguaugacg); Immunohistochemistry, Luciferase reporter assay, qRT-PCR, Western blot (site UGCACUG); Luciferase reporter assay, qRT-PCR, Western blot; PMID 23873106, 26983401, 26106521, 25980823, 32746934
- PTEN (phosphatase and tensin homolog): Luciferase reporter assay, Western blotting, qRT-PCR (site ctttTGCACTGttat); PMID 35024240
- CDK5R1 (cyclin dependent kinase 5 regulatory subunit 1): Luciferase reporter assay, Western blotting, qRT-PCR (site ctttTGCACTGttat); PMID 35024240
- BAX (BCL2 associated X, apoptosis regulator): Luciferase reporter assay, qRT-PCR, Western blot; PMID 27261578
- SERPINE1 (serpin family E member 1): Luciferase reporter assay, Microarray, qRT-PCR (site 5'TTGATTTTGCACTGG3'); PMID 21703006
- ITGB8 (integrin subunit beta 8): Luciferase reporter assay, Microarray, qRT-PCR (site 5'TGAAGAGCACTGAT3'); PMID 21703006

Weak evidence from CLASH, PMID 23622248 (21):
- AMELX (amelogenin X-linked)
- APC (APC regulator of Wnt signaling pathway)
- APPBP2 (amyloid beta precursor protein binding protein 2)
- AURKB (aurora kinase B)
- CCNI (cyclin I)
- DENR (density regulated re-initiation and release factor)
- GOLIM4 (golgi integral membrane protein 4)
- HMGB1 (high mobility group box 1)
- HSPA4 (heat shock protein family A (Hsp70) member 4)
- MRPL45 (mitochondrial ribosomal protein L45)
- MSL3 (MSL complex subunit 3)
- MYCBP2 (MYC binding protein 2)
- NONO (non-POU domain containing octamer binding)
- OR2C3 (olfactory receptor family 2 subfamily C member 3)
- PTPN23 (protein tyrosine phosphatase non-receptor type 23)
- RPS17 (ribosomal protein S17)
- SLC25A3 (solute carrier family 25 member 3)
- SLC2A3 (solute carrier family 2 member 3)
- USP38 (ubiquitin specific peptidase 38)
- VPS41 (VPS41 subunit of HOPS complex)
- WDTC1 (WD and tetratricopeptide repeats 1)

Weak evidence from HITS-CLIP, PMID 19536157 (4):
YPEL1 OVOL1 INKA2 DTX4

Weak evidence from HITS-CLIP, PMID 23313552 (3):
- JARID2 (jumonji and AT-rich interaction domain containing 2)
- KHDC4 (KH domain containing 4, pre-mRNA splicing factor)
- VGLL2 (vestigial like family member 2)

Weak evidence from HITS-CLIP, PMID 23824327 (12):
ABLIM1, AP5B1, CHRFAM7A, COLEC12, FOXP1, IL23R, PHACTR2, PLA2G12A, PLPP4, S1PR2, SORD, WNT2B

Weak evidence from HITS-CLIP, PMID 28735896 (1):
APLN

Weak evidence from Immunoblot, Microarray, qRT-PCR, PMID 23389829 (1):
- MYC (MYC proto-oncogene, bHLH transcription factor)

Weak evidence from Microarray, PMID 22995316 (1):
- UNKL (unk like zinc finger)

Weak evidence from PAR-CLIP, PMID 20371350 (8):
- CEBPG (CCAAT enhancer binding protein gamma)
- DCUN1D3 (defective in cullin neddylation 1 domain containing 3)
- IGFBP5 (insulin like growth factor binding protein 5)
- NPTX1 (neuronal pentraxin 1)
- OBI1 (ORC ubiquitin ligase 1)
- OTUD4 (OTU deubiquitinase 4)
- SESN3 (sestrin 3)
- VCF1 (VCP nuclear cofactor family member 1)

Weak evidence from PAR-CLIP, PMID 21572407 (11):
AGO3, CCT6A, BMP3, GLRX5, NDRG1, HSP90AA1, MLEC, CEP55, BAZ2B, ASB6, VPS37A

Weak evidence from PAR-CLIP, PMID 22012620 (4):
AKAP17A, FZD5, MYO3A, RBM23

Weak evidence from PAR-CLIP, PMID 22291592 (2):
PDIK1L, SLC12A7

Weak evidence from PAR-CLIP, PMID 23446348 (6):
KPNA4, LNPEP, RFT1, UBE2D3, VPS37B, YWHAB

Weak evidence from PAR-CLIP, PMID 23592263 (32):
ARID3A, ARL8B, B4GALT7, CCNA2, CNOT4, DDX6, DICER1, EOGT, ETV7, GPRC5A, HLA-A, HLA-C, KIF2C, MRPS27, PATL1, POC1A, PPP6R1, RAB14, RBM38, RCC2, RPS6KA4, SH3PXD2A, SIK1, SLC38A2, STX16,
STX6, TNRC6B, TTLL1, WASL, ZDHHC6, ZFYVE26, ZIC5

Weak evidence from PAR-CLIP, PMID 24398324 (3):
- AGO2 (argonaute RISC catalytic component 2)
- TXNIP (thioredoxin interacting protein)
- STARD13 (StAR related lipid transfer domain containing 13)

Weak evidence from PAR-CLIP, PMID 26701625 (9):
APLP2, CDKN1A, CSNK2A1, FURIN, FXR1, PHLDB2, PPARD, RALY, TRMT9B

Weak evidence from PAR-CLIP, PMID 27292025 (6):
ARL6IP1 KDM6B LDLR MCFD2 NEURL4 PGAP4

Weak evidence from Sequencing, PAR-CLIP, PMID 20371350 (3):
BTBD3, GAS1, SECISBP2L

Weak evidence from Sequencing, PMID 20371350 (42):
- TENT2 (terminal nucleotidyltransferase 2)
- HSP90B1 (heat shock protein 90 beta family member 1)
- MTMR9 (myotubularin related protein 9)
- DSTYK (dual serine/threonine and tyrosine protein kinase)
- TNRC6A (trinucleotide repeat containing adaptor 6A)
- RAB1B (RAB1B, member RAS oncogene family)
- TMEM14A (transmembrane protein 14A)
- CBX3 (chromobox 3)
- POFUT1 (protein O-fucosyltransferase 1)
- SESTD1 (SEC14 and spectrin domain containing 1)
- KIAA1549 (KIAA1549)
- KANSL1 (KAT8 regulatory NSL complex subunit 1)
- PSMD9 (proteasome 26S subunit, non-ATPase 9)
- ZNF490 (zinc finger protein 490)
- ADARB1 (adenosine deaminase RNA specific B1)
- GNB5 (G protein subunit beta 5)
- HCCS (holocytochrome c synthase)
- UQCRQ (ubiquinol-cytochrome c reductase complex III subunit VII)
- TRIM59 (tripartite motif containing 59)
- TMEM9B (TMEM9 domain family member B)
- GPATCH8 (G-patch domain containing 8)
- PTPN4 (protein tyrosine phosphatase non-receptor type 4)
- LBR (lamin B receptor)
- RASSF8 (Ras association domain family member 8)
- DNAJB4 (DnaJ heat shock protein family (Hsp40) member B4)
- PAN3 (poly(A) specific ribonuclease subunit PAN3)
- CDK19 (cyclin dependent kinase 19)
- PALS1 (protein associated with LIN7 1, MAGUK p55 family member)
- RAB12 (RAB12, member RAS oncogene family)
- DYRK1A (dual specificity tyrosine phosphorylation regulated kinase 1A)
- RAB34 (RAB34, member RAS oncogene family)
- ZNF92 (zinc finger protein 92)
- RAB10 (RAB10, member RAS oncogene family)
- ANP32A (acidic nuclear phosphoprotein 32 family member A)
- DYNLL2 (dynein light chain LC8-type 2)
- SPRY2 (sprouty RTK signaling antagonist 2)
- PRNP (prion protein (Kanno blood group))
- WAPL (WAPL cohesin release factor)
- LYSMD1 (LysM domain containing 1)
- CYCS (cytochrome c, somatic)
- ARRDC3 (arrestin domain containing 3)
- SNAPIN (SNAP associated protein)

microRNA: hsa-miR-148a-3p
